Target: GBA2
Organism: Homo sapiens
Identifier: Q9HCG7
Protein name: Non-lysosomal glucosylceramidase

Regulation collected from pathway and interaction resources:
Signalling regulators without a cited paper, each activates GBA2: PSAP [KEGG-MEDICUS]
AR (Androgen receptor) regulates transcription of GBA2 [HTRIdb; PMID 20610535]

Intercellular roles and location: intracellular, transmembrane